Iodine-131
Rattus norvegicus, Comparative Toxicogenomics Database, MeSH C000614965

Iodine-131 results in decreased expression of protein:
- Pafah1b1 (PMID 32278511)

Iodine-131 results in increased expression of protein:
- Pcna (PMID 32278511)

Interactions in context:
- Iodine-131 inhibits the reaction [PAFAH1B1 protein binds to ATXN1 protein] (PMID 32278511)
- Phenylephrine inhibits the reaction [Iodine-131 inhibits the reaction [PAFAH1B1 protein binds to ATXN1 protein]] (PMID 32278511)
- Iodine-131 inhibits the reaction [PAFAH1B1 protein binds to SOX2 protein] (PMID 32278511)
- Phenylephrine inhibits the reaction [Iodine-131 inhibits the reaction [PAFAH1B1 protein binds to SOX2 protein]] (PMID 32278511)
- Phenylephrine inhibits the reaction [Iodine-131 results in decreased expression of PAFAH1B1 protein] (PMID 32278511)
- Phenylephrine promotes the reaction [Iodine-131 results in increased expression of PCNA protein] (PMID 32278511)
